Organism: Mus musculus

Ligands in cell-cell communication lists:
- Inha (Inhibin alpha chain): listed by OmniPath ligrecextra; inhibition; PMID 12493742, 10746731
- Inhba (Inhibin beta A chain): listed by OmniPath ligrecextra; PMID 10746731
- Q91YU7: listed by OmniPath ligrecextra; stimulation; PMID 11382746, 19842711
- Tgfb1 (Transforming growth factor beta-1 proprotein): listed by OmniPath ligrecextra; stimulation; PMID 11323414, 7935686, 10519421, 11278442, 9312157, 11382746, 8106553
- Tgfb2 (Transforming growth factor beta-2 proprotein): listed by OmniPath ligrecextra; stimulation; PMID 11278442, 12809600, 8041735, 11157754, 9312157, 10746731, 19842711, 10519421

Receptor: A0A0R4J097